Pathway: glycolysis
Organism: Anaeromyxobacter dehalogenans (strain 2CP-C)

Class: Carbohydrate degradation

Sub-pathway: D-glyceraldehyde 3-phosphate and glycerone phosphate from D-glucose
Step 2 of 4: Glucose-6-phosphate isomerase, gene pgi (Adeh_3080), UniProt Q2IE39, EC 5.3.1.9
  alpha-D-glucose 6-phosphate = beta-D-fructose 6-phosphate [RHEA:11816]
  Location: Cytoplasm
  Function: Catalyzes the reversible isomerization of glucose-6-phosphate to fructose-6-phosphate.
  Evidence for the pathway: by sequence model

Sub-pathway: pyruvate from D-glyceraldehyde 3-phosphate
Step 2 of 5: Phosphoglycerate kinase, gene pgk (Adeh_1531), UniProt Q2II25, EC 2.7.2.3
  (2R)-3-phosphoglycerate + ATP = (2R)-3-phospho-glyceroyl phosphate + ADP [RHEA:14801]
  Location: Cytoplasm
  Evidence for the pathway: by sequence model
Step 4 of 5: Enolase, gene eno (Adeh_1642), UniProt Q2IID9, EC 4.2.1.11
  (2R)-2-phosphoglycerate = phosphoenolpyruvate + H2O [RHEA:10164]
  Cofactors: Mg(2+)
  Location: Cytoplasm. Secreted. Cell surface
  Evidence for the pathway: by sequence model
